EC 2.7.11.7: myosin-heavy-chain kinase (BRENDA) (part 3 of 3)

Subunits:
- MHCK A protein consists of an N-terminal coiled-coil domain, a central kinase domain, and a C-terminal WD-repeat domain, domain structures comparisons of the catalytic alpha-kinase domain to the one from Mus musculus, overview; Dictyostelium discoideum [Ye 2010]
- MHCK domain organization; Dictyostelium discoideum [Yumura 2005]
- the enzyme's coiled-coil structure mediates its oligomerization, cellular localization, and actin-binding activity of the MHCK A; Dictyostelium discoideum [Russ 2005]
- x * 130000, SDS-PAGE; Dictyostelium discoideum [Côté 1987, Medley 1991]
- x * 145000, phosphorylated MHCK A, SDS-PAGE, x * 130000, unphosphorylated MHCK A, SDS-PAGE; Dictyostelium discoideum [Mondal 2008]
- x * 79300, determined from amino acid sequence, difference to MW of 97 kDa determined by SDS-PAGE is due to high proline content; Acanthamoeba castellanii [Brzeska 1999]
- x * 84000, SDS-PAGE; Dictyostelium discoideum [Ravid 1989]
- x * 86000, DNA sequence determination; Dictyostelium discoideum [Nagasaki 2002]
- x * 94000, phosphorylated enzyme, SDS-PAGE; Dictyostelium discoideum [Ravid 1989]
- decamer (10 * 50000, SDS-PAGE, asymmetric complex with an axial ratio calculated for prolate ellipsoid of 6.1); Gallus gallus [Rieker 1987b]
- monomer (1 * 107000, phosphorylated enzyme, SDS-PAGE); Acanthamoeba castellanii [Lynch 1991, Hammer 1983]
- monomer (1 * 97000, unphosphorylated enzyme, SDS-PAGE); Acanthamoeba castellanii [Lynch 1991]

Molecular weight:
- 107000 Da (1 * 107000, phosphorylated enzyme, SDS-PAGE); Acanthamoeba castellanii [Lynch 1991]
- 107000 Da (gel filtration); Acanthamoeba castellanii [Hammer 1983]
- 130000 Da (MHCK A); Dictyostelium discoideum [Ye 2010]
- 130000 Da (x * 130000, SDS-PAGE); Dictyostelium discoideum [Côté 1987, Medley 1991]
- 130000 Da (x * 145000, phosphorylated MHCK A, SDS-PAGE, x * 130000, unphosphorylated MHCK A, SDS-PAGE); Dictyostelium discoideum [Mondal 2008]
- 145000 Da (x * 145000, phosphorylated MHCK A, SDS-PAGE, x * 130000, unphosphorylated MHCK A, SDS-PAGE); Dictyostelium discoideum [Mondal 2008]
- 160000 Da (gel filtration); Bos taurus [Murakami 1984]
- 240000 Da (gel filtration); Dictyostelium discoideum [Ravid 1989]
- 490000 Da (gel filtration, sucrose density gradient centrifugation); Gallus gallus [Rieker 1987b]
- 50000 Da (10 * 50000, SDS-PAGE, asymmetric complex with an axial ratio calculated for prolate ellipsoid of 6.1); Gallus gallus [Rieker 1987b]
- 700000 Da (above, gel filtration); Dictyostelium discoideum [Côté 1987, Medley 1991]
- 79300 Da (x * 79300, determined from amino acid sequence, difference to MW of 97 kDa determined by SDS-PAGE is due to high proline content); Acanthamoeba castellanii [Brzeska 1999]
- 84000 Da (x * 84000, SDS-PAGE); Dictyostelium discoideum [Ravid 1989]
- 86000 Da (x * 86000, DNA sequence determination); Dictyostelium discoideum [Nagasaki 2002]
- 94000 Da (x * 94000, phosphorylated enzyme, SDS-PAGE); Dictyostelium discoideum [Ravid 1989]
- 97000 Da (1 * 97000, unphosphorylated enzyme, SDS-PAGE); Acanthamoeba castellanii [Lynch 1991]

pH optimum:
- 7 (assay at); Dictyostelium discoideum, Acanthamoeba castellanii [Rico 2003, Wang 1995, Lee 1998, Brzeska 2001, Luo 2001, Crawley 2008, Crawley 2011]
- 7-7.5; Dictyostelium discoideum, Acanthamoeba castellanii, Gallus gallus [Côté 1987, Medley 1991, Hammer 1983, Côté 1981, Rieker 1987a]
- 7.5; Dictyostelium discoideum [Ravid 1989]
- 7.5 (assay at); Dictyostelium discoideum, Acanthamoeba castellanii [Medley 1992, Lynch 1991, Brzeska 1996, Brzeska 1999]
- 8; Gallus gallus [Rieker 1987b]
- 8 (actin binding assay at); Dictyostelium discoideum [Russ 2005]
- 8 (assay at); Dictyostelium discoideum [Egelhoff 2005]

pH range:
- 6-8.5 (about 50% activity at pH 6.0); Dictyostelium discoideum [Côté 1987]
- 6-8.5 (about 80% activity at pH 6.0); Acanthamoeba castellanii [Hammer 1983]
- 6-8.5 (about half-maximal activity at pH 6.0); Dictyostelium discoideum, Acanthamoeba castellanii [Côté 1987, Hammer 1983]
- 6-9 (about half-maximal activity at pH 6.0, about 90% of maximal activity at pH 7.0 and pH 9.0); Gallus gallus [Rieker 1987b]

Temperature optimum:
- 20 °C (actin binding assay at); Dictyostelium discoideum [Russ 2005]
- 20 °C (assay at); Acanthamoeba castellanii [Brzeska 2001]
- 22 °C (assay at); Dictyostelium discoideum [Ravid 1989, Rico 2003, Crawley 2011]
- 25 °C (assay at); Dictyostelium discoideum [Côté 1987, Medley 1992, Medley 1991, Luo 2001, Egelhoff 2005, Crawley 2008]
- 30 °C (assay at); Acanthamoeba castellanii, Gallus gallus [Lynch 1991, Hammer 1983, Brzeska 1990, Côté 1981, Rieker 1987a, Wang 1995, Brzeska 1996, Brzeska 1999]

pH stability:
- 8 (and above, unstable); Dictyostelium discoideum [Côté 1987]

Thermal stability:
- 25 °C (1-2 h, stable); Dictyostelium discoideum [Medley 1991]

Stability:
- freeze-thawing inactivates; Gallus gallus [Rieker 1987a, Rieker 1987b]
- loses about 25% of activity for every freeze-thaw cycle; Dictyostelium discoideum [Medley 1991]
- phosphorylated enzyme is somewhat less stable than unphosphorylated enzyme; Dictyostelium discoideum [Medley 1991]
- very unstable if exposed to low salt, i.e. 50 mM KCl or less, in the absence of sucrose; Dictyostelium discoideum [Côté 1987]

Storage:
- -20°C, in 25 mM HEPES buffer, pH 7.5, 1 mM DTT, 1 mM EDTA, 50 mM NaCl, 10% glycerol, or 20% sucrose, stable for 3 months; Dictyostelium discoideum [Ravid 1989]
- -20°C, in 50% glycerol, 3 months stable and less than 20% loss of activity within 6 months; Acanthamoeba castellanii [Hammer 1983]
- -20°C, in 50% sucrose or glycerol, t1/2: 2 weeks; Dictyostelium discoideum [Ravid 1989]
- -20°C, purified, stable up to 1 year; Acanthamoeba castellanii [Lynch 1991]
- 0°C, at least 1 month; Gallus gallus [Rieker 1987b]
- 0°C, further purified Ca2+/calmodulin-dependent isozyme, complete loss of activity within 1 day; Gallus gallus [Rieker 1987a]
- 0°C, highly purified preparation of unphosphorylated enzyme, 25% loss of activity per day; Dictyostelium discoideum [Medley 1991]
- 0°C, in 10 mM imidazole, pH 7, 100 mM KCl, 2 mM DTT, 60% sucrose, several weeks; Dictyostelium discoideum [Côté 1987]
- 0°C, partially purified preparation of unphosphorylated enzyme, several days; Dictyostelium discoideum [Medley 1991]
- 0°C, partly purified Ca2+/calmodulin-dependent isozyme, at least 2 weeks; Gallus gallus [Rieker 1987a]
- 4°C, several months; Acanthamoeba castellanii [Côté 1981]
- indefinitely stable upon storage in liquid nitrogen, recovery of 60-70% activity after thawing; Dictyostelium discoideum [Medley 1991]

Crystal structure:
- alpha-kinase domain in complex with AMP and adenosine, hanging drop vapor diffusion method, using 200 mM NaH2PO4, 20% (w/v) polyethylene glycol 8000, and 100 mM Tris-HCl, pH 7.5; Dictyostelium discoideum [Yang 2015]
- alpha-kinase domain of myosin-II heavy chain kinase A, hanging drop vapor diffusion method, using 5% PEG (w/v) 8000, 20% (w/v) PEG 300, 10% (v/v) glycerol and 0.1 M Tris-HCl, pH 9.0; Dictyostelium discoideum [Ye 2016]
- MHCK A in complex with ATP and a peptide substrate, and MHCK A alpha kinase domain in individual complexes with AMP, ADP, and beta,gamma-methyleneadenosine 5'-triphosphate, X-ray diffraction structcure determination and analysis; Dictyostelium discoideum [Ye 2010]
- purified recombinant wild-type and truncation mutant enzymes, hanging drop vapor diffusion method, mixing of 0.001 ml protein solution with 0.001 ml of reservoir solution containing 0.1 M Tris-HCl, pH 8.5, 0.2 M NaH2PO4, and 18% w/v PEG 8000, 4°C, 10 days, X-ray diffraction structure determination and analysis at 1.9 A resolution; Dictyostelium discoideum [Crawley 2011]

Cloning:
- cells overexpressing GFP-GEF have both unphosphorylated and autophosphorylated MHCK A; Dictyostelium discoideum [Mondal 2008]
- cloning of wild-type and mutants of the catalytic domain of myosin I heavy chain kinase as His-tagged proteins and expression in Spodoptera frugiperda Sf9 cells via baculovirus infection system; Acanthamoeba castellanii [Szczepanowska 1998]
- construction of His-tagged or FLAG-tagged N-terminal enzyme peptides by site directed mutagenesis for introduction of start and stop codons, expression in Escherichia coli BL21(DE3); Acanthamoeba castellanii [Brzeska 2001]
- construction of His-tagged or GFP fusion proteins with the full length enzyme or enzyme fragments, expression in Dictyostelium discoideum cells; Dictyostelium discoideum [Steimle 2002]
- DNA and amino acid sequence determination and analysis; Acanthamoeba castellanii [Brzeska 1999]
- DNA sequence determination and analysis; Dictyostelium discoideum [Nagasaki 2002, Lee 1996, Lee 1998]
- DNA sequence determination and analysis, gene MHCK possesses all of the domains characteristic of members of the protein kinase C family; Dictyostelium discoideum [Ravid 1992]
- expressed in Escherichia coli BL21(DE3) cells; Dictyostelium discoideum [Yang 2015]
- expression of FLAG-tagged T825A and T825E enzyme mutants in Dictyostelium discoideum cells, expression of His-tagged wild-type and mutant MHCK A alpha-kinase domains in Escherichia coli strain BL21(DE3); Dictyostelium discoideum [Crawley 2011]
- expression of GFP-tagged isozyme MHCK A in a Dictyostelium discoideum strain lacking endogenous MHCK A, expression of a truncation mutant DELTAcoil-MHCK A comprising residues 1-498 in Escherichia coli as GST-fused protein; Dictyostelium discoideum [Russ 2005]
- expression of MHCK A, comprising residues 527-887, i.e. A-CAT, as a GST-fusion protein, phylogenetic analysis; Dictyostelium discoideum [Crawley 2008]
- expression of MHCK B, comprising residues 13-459, i.e. B-CAT, as a GST-fusion protein, phylogenetic analysis; Dictyostelium discoideum [Crawley 2008]
- expression of the 3 isozymes MHCK A, MHCK B, and MHCK C as GFP-fusion proteins; Dictyostelium discoideum [Yumura 2005]
- expression of the catalytic domain of MHCK B as a GST-fusion protein in Escherichia coli BL21(DE3); Dictyostelium discoideum [Luo 2001]
- expression of the His-tagged catalytic domain of MHCK A in Escherichia coli BL21(DE3); Dictyostelium discoideum [Luo 2001]
- expression of the His-tagged catalytic domain of MHCK C in Escherichia coli BL21(DE3); Dictyostelium discoideum [Luo 2001]
- gene mhck A, construction of overexpressing cell line by transfection of an expression plasmid into the deficient mhck A- cell line; Dictyostelium discoideum [Kolman 1996]
- MHCK B, overexpression as FLAG-tagged protein in AX2 cells or 3xALA cells of Dictyostelium discoideum; Dictyostelium discoideum [Rico 2003]
- overexpression of FLAG-tagged full-length MHCK-B in Dictyostelium cells, in AX2, mhkB-null, and mhkA/B/C-null cell lines. Expression of GST-tagged wild-type full-length and MHCKB truncation mutants; Dictyostelium discoideum [Underwood 2010]
- overexpression of His-tagged full-length isozyme MHCK A and truncation mutant DELTAcoil-MHCK A comprising residues 1-498 in Dictyostelium discoideum, overexpression of isolated coiled-coil domain and of the catalytic domain in Escherichia coli as GST-fused proteins; Dictyostelium discoideum [Egelhoff 2005]
- subcloning and expression in Escherichia coli, expression in Spodoptera frugiperda Sf9 cells via baculovirus infection system; Acanthamoeba castellanii [Brzeska 2001]

Purification:
- 14000fold to near homogeneity; Dictyostelium discoideum [Côté 1987]
- affinity chromatography using histone-resin; Acanthamoeba castellanii [Lynch 1991, Hammer 1983]
- Ca2+/calmodulin-dependent heavy chain kinase, 84fold; Gallus gallus [Rieker 1987b]
- DE53 column chromatography and SP-Sepharose column chromatography; Dictyostelium discoideum [Yang 2015]
- enzyme copurifies with casein kinase II and Ca2+-independent myosin kinase; Bos taurus [Murakami 1984]
- isolation of highly phosphorylated and unphosphorylated myosin II heavy chain kinase A; Dictyostelium discoideum [Medley 1991]
- MHCK B, recombinant from Dictyostelium discoideum cells as FLAG-tagged protein; Dictyostelium discoideum [Rico 2003]
- partial; Acanthamoeba castellanii [Côté 1981, Maruta 1977]
- recombinant GST-fusion catalytic domain of MHCK B, expressed in Escherichia coli; Dictyostelium discoideum [Luo 2001]
- recombinant GST-tagged wild-type full-length and MHCKB truncation mutants by glutathione affinity chromatography; Dictyostelium discoideum [Underwood 2010]
- recombinant His-tagged catalytic domain of MHCK A, expressed in Escherichia coli; Dictyostelium discoideum [Luo 2001]
- recombinant His-tagged catalytic domain of MHCK C, expressed in Escherichia coli; Dictyostelium discoideum [Luo 2001]
- recombinant His-tagged catalytic domains, wild-type and mutants, from Sf9 insect cells; Acanthamoeba castellanii [Szczepanowska 1998]
- recombinant His-tagged full-length isozyme MHCK A and truncation mutant DELTAcoil-MHCK A from Dictyostelium discoideum to homogeneity by affinity chromatography, recombinant GST-fusion coiled-coil domain and catalytic domain from Escherichia coli to near homogeneity by affinity chromatography; Dictyostelium discoideum [Egelhoff 2005]
- recombinant His-tagged full-length isozyme MHCK A from Dictyostelium discoideum by affinity chromatography, recombinant GST-fusion truncation mutant DELTAcoil-MHCK A from Escherichia coli by affinity chromatography, the GST-tag is cleaved off by thrombin treatment; Dictyostelium discoideum [Russ 2005]
- recombinant His-tagged or GFP-fusion proteins from Dictyostelium discoideum; Dictyostelium discoideum [Steimle 2002]
- recombinant His-tagged wild-type and mutant MHCK A alpha-kinase domains from Escherichia coli strain BL21(DE3) by nickel affinity chromatography; Dictyostelium discoideum [Crawley 2011]
- recombinant MHCK A GST-tagged catalytic domain by glutathione affinity chromatography; Dictyostelium discoideum [Crawley 2008]
- recombinant MHCK B GST-tagged catalytic domain by glutathione affinity chromatography; Dictyostelium discoideum [Crawley 2008]
- recombinant peptides of the enzymes N-terminus from Escherichia coli, His- or FLAG-tagged, and recombinant enzyme from Sf9 insect cells; Acanthamoeba castellanii [Brzeska 2001]
- separation of the Ca2+/calmodulin-dependent and -independent isozymes; Gallus gallus [Rieker 1987a]
- solubilized by high-salt extraction, affinity chromatography, 4600fold, to homogeneity; Dictyostelium discoideum [Ravid 1989]
- to near homogeneity; Acanthamoeba castellanii [Hammer 1983]

Names used:
- member of the p21-activated kinase family; Dictyostelium discoideum, Acanthamoeba castellanii [Lee 1998, Brzeska 1999, Brzeska 2001]
- A-CAT (alpha-kinase domain of myosin II heavy chain kinase A); Dictyostelium discoideum [Yang 2015]
- A-CAT (alpha-kinase domain of myosin-II heavy chain kinase A); Dictyostelium discoideum [Ye 2016]
- MHCK; Dictyostelium discoideum, Acanthamoeba castellanii [Nagasaki 2002, Ravid 1992, Wang 1995, Kolman 1996, Luo 2001, Steimle 2002]
- MHCK A; Dictyostelium discoideum [Russ 2005, Egelhoff 2005, Crawley 2008, Mondal 2008, Crawley 2011, Ye 2010]
- MHCK B; Dictyostelium discoideum [Crawley 2008]
- MHCK-A; Dictyostelium discoideum [Yang 2015, Ye 2016]
- MHCK-B; Dictyostelium discoideum [Underwood 2010]
- MIHC kinase; Acanthamoeba castellanii [Brzeska 1996]
- MIHCK; Dictyostelium discoideum, Acanthamoeba castellanii [Lee 1996, Szczepanowska 1998, Lee 1998, Brzeska 1999, Brzeska 2001]
- myosin heavy chain kinase A; Dictyostelium discoideum [Russ 2005, Egelhoff 2005, Mondal 2008, Ye 2010]
- myosin heavy chain kinase B; Dictyostelium discoideum [Underwood 2010]
- myosin heavy chain kinase C; Dictyostelium discoideum [Franklin 2010]
- myosin II heavy chain kinase; Dictyostelium discoideum [Yumura 2005]
- myosin II heavy chain kinase A; Dictyostelium discoideum [Crawley 2011, Yang 2015]
- myosin II heavy chain kinase B; Dictyostelium discoideum [Underwood 2010]
- myosin II heavy chain kinases A; Dictyostelium discoideum [Crawley 2008]
- myosin II heavy chain kinases B; Dictyostelium discoideum [Crawley 2008]
- myosin-II heavy chain kinase A; Dictyostelium discoideum [Ye 2016]

References:
[Côté 1987] Côté, G.P.; Bukiejko, U. Purification and characterization of a myosin heavy chain kinase from Dictyostelium discoideum (1987), J. Biol. Chem., 262, 1065-1072.
[Medley 1992] Medley, Q.W.; Bagshaw, W.L.; Truong, T.; Cote, G.P. Dictyostelium myosin II heavy-chain kinase A is activated by heparin, DNA and acidic phospholipids and inhibited by polylysine, polyarginine and histones (1992), Biochim. Biophys. Acta, 1175, 7-12.
[Ravid 1989] Ravid, S.; Spudich, J.A. Myosin heavy chain kinase from developed Dictyostelium cells. Purification and characterization (1989), J. Biol. Chem., 264, 15144-15150.
[Lynch 1991] Lynch, T.J.; Brzeska, H.; Baines, I.C.; Korn, E.D. Purification of myosin I and myosin I heavy chain kinase from Acanthamoeba castellanii (1991), Methods Enzymol., 196, 12-23.
[Medley 1991] Medley, Q.W.; Lee, S.F.; Cote, G.P. Purification and characterization of myosin II heavy chain kinase A from Dictyostelium (1991), Methods Enzymol., 196, 23-34.
[Hammer 1983] Hammer, J.A.; Albanesi, J.P.; Korn, E.D. Purification and characterization of a myosin I heavy chain kinase from Acanthamoeba castellanii (1983), J. Biol. Chem., 258, 10168-10175.
[Brzeska 1990] Brzeska, H.; Lynch, T.J.; Martin, B.; Corigliano-Murphy, A.; Korn, E.D. Substrate specificity of Acanthamoeba myosin I heavy chain kinase as determined with synthetic peptides (1990), J. Biol. Chem., 265, 16138-16144.
[Côté 1981] Côté, G.P.; Collins, J.H.; Korn, E.D. Identification of three phosphorylation sites on each heavy chain of Acanthamoeba myosin II (1981), J. Biol. Chem., 256, 12811-12816.
[Maruta 1977] Maruta, H.; Korn, E.D. Acanthamoeba cofactor protein is a heavy chain kinase required for actin activation of the Mg2+-ATPase activity of Acanthamoeba myosin I (1977), J. Biol. Chem., 252, 8329-8332.
[Rieker 1987a] Rieker, J.P.; Swanljung-Collins, H.; Montibeller, J.; Collins, J.H. Isolation and characterization of calmodulin-dependent myosin heavy chain kinase from intestinal brush border (1987), Methods Enzymol., 139, 105-114.
[Rieker 1987b] Rieker, J.P.; Swanljung-Collins, H.; Montibeller, J.; Collins, J.H. Purification and characterization of a calmodulin-dependent myosin heavy chain kinase from intestinal brush border (1987), J. Biol. Chem., 262, 15262-15268.
[Murakami 1984] Murakami, N.; Matsumura, S.; Kumon, A. Purification and identification of myosin heavy chain kinase from bovine brain (1984), J. Biochem., 95, 651-660.
[Nagasaki 2002] Nagasaki, A.; Itoh, G.; Yumura, S.; Uyeda, T.Q. Novel myosin heavy chain kinase involved in disassembly of myosin II filaments and efficient cleavage in mitotic dictyostelium cells (2002), Mol. Biol. Cell, 13, 4333-4342.
[Rico 2003] Rico, M.; Egelhoff, T.T. Myosin heavy chain kinase B participates in the regulation of myosin assembly into the cytoskeleton (2003), J. Cell. Biochem., 88, 521-532.
[Ravid 1992] Ravid, S.; Spudich, J.A. Membrane-bound Dictyostelium myosin heavy chain kinase: a developmentally regulated substrate-specific member of the protein kinase C family (1992), Proc. Natl. Acad. Sci. USA, 89, 5877-5881.
[Wang 1995] Wang, Z.Y.; Brzeska, H.; Baines, I.C.; Korn, E.D. Properties of Acanthamoeba myosin I heavy chain kinase bound to phospholipid vesicles (1995), J. Biol. Chem., 270, 27969-27976.
[Kolman 1996] Kolman, M.F.; Futey, L.M.; Egelhoff, T.T. Dictyostelium myosin heavy chain kinase A regulates myosin localization during growth and development (1996), J. Cell. Biol., 132, 101-109.
[Lee 1996] Lee, S.F.; Egelhoff, T.T.; Mahasneh, A.; Cote, G.P. Cloning and characterization of a Dictyostelium myosin I heavy chain kinase activated by Cdc42 and Rac (1996), J. Biol. Chem., 271, 27044-27048.
[Brzeska 1996] Brzeska, H.; Martin, B.M.; Korn, E.D. The catalytic domain of Acanthamoeba myosin I heavy chain kinase. I. Identification and characterization following tryptic cleavage of the native enzyme (1996), J. Biol. Chem., 271, 27049-27055.
[Szczepanowska 1998] Szczepanowska, J.; Ramachandran, U.; Herring, C.J.; Gruschus, J.M.; Qin, J.; Korn, E.D.; Brzeska, H. Effect of mutating the regulatory phosphoserine and conserved threonine on the activity of the expressed catalytic domain of Acanthamoeba myosin I heavy chain kinase (1998), Proc. Natl. Acad. Sci. USA, 95, 4146-4151.
[Lee 1998] Lee, S.F.; Mahasneh, A.; de la Roche, M.; Cote, G.P. Regulation of the p21-activated kinase-related Dictyostelium myosin I heavy chain kinase by autophosphorylation, acidic phospholipids, and Ca2+-calmodulin (1998), J. Biol. Chem., 273, 27911-27917.
[Brzeska 1999] Brzeska, H.; Young, R.; Knaus, U.; Korn, E.D. Myosin I heavy chain kinase: cloning of the full-length gene and acidic lipid-dependent activation by Rac and Cdc42 (1999), Proc. Natl. Acad. Sci. USA, 96, 394-399.
[Brzeska 2001] Brzeska, H.; Young, R.; Tan, C.; Szczepanowska, J.; Korn, E.D. Calmodulin-binding and autoinhibitory domains of Acanthamoeba myosin I heavy chain kinase, a p21-activated kinase (PAK) (2001), J. Biol. Chem., 276, 47468-47473.
[Luo 2001] Luo, X.; Crawley, S.W.; Steimle, P.A.; Egelhoff, T.T.; Cote, G.P. Specific phosphorylation of threonine by the Dictyostelium myosin II heavy chain kinase family (2001), J. Biol. Chem., 276, 17836-17843.
[Steimle 2002] Steimle, P.A.; Licate, L.; Cote, G.P.; Egelhoff, T.T. Lamellipodial localization of Dictyostelium myosin heavy chain kinase A is mediated via F-actin binding by the coiled-coil domain (2002), FEBS Lett., 516, 58-62.
[Russ 2005] Russ, M.; Croft, D.; Ali, O.; Martinez, R.; Steimle, P.A. Myosin heavy chain kinase A from Dictyostelium possesses a novel actin binding domain that cross-links actin filaments (2005), Biochem. J., 395, 373-383.
[Egelhoff 2005] Egelhoff, T.T.; Croft, D.; Steimle, P.A. Actin activation of myosin heavy chain kinase A in Dictyostelium: a biochemical mechanism for the spatial regulation of myosin II filament disassembly (2005), J. Biol. Chem., 280, 2879-2887.
[Yumura 2005] Yumura, S.; Yoshida, M.; Betapudi, V.; Licate, L.S.; Iwadate, Y.; Nagasaki, A.; Uyeda, T.Q.; Egelhoff, T.T. Multiple myosin II heavy chain kinases: roles in filament assembly control and proper cytokinesis in Dictyostelium (2005), Mol. Biol. Cell, 16, 4256-4266.
[Crawley 2008] Crawley, S.W.; Cote, G.P. Determinants for substrate phosphorylation by Dictyostelium myosin II heavy chain kinases A and B and eukaryotic elongation factor-2 kinase (2008), Biochim. Biophys. Acta, 1784, 908-915.
[Mondal 2008] Mondal, S.; Bakthavatsalam, D.; Steimle, P.; Gassen, B.; Rivero, F.; Noegel, A.A. Linking Ras to myosin function: RasGEF Q, a Dictyostelium exchange factor for RasB, affects myosin II functions (2008), J. Cell Biol., 181, 747-760.
[Franklin 2010] Franklin, A.; Hyatt, L.; Chowdhury, A.; Steimle, P.A. The WD-repeat domain of Dictyostelium myosin heavy chain kinase C functions in both substrate targeting and cellular localization (2010), Eukaryot. Cell, 9, 344-349.
[Underwood 2010] Underwood, J.; Greene, J.; Steimle, P.A. Identification of a new mechanism for targeting myosin II heavy chain phosphorylation by Dictyostelium myosin heavy chain kinase B (2010), BMC Res. Notes, 3, 56.
[Crawley 2011] Crawley, S.W.; Gharaei, M.S.; Ye, Q.; Yang, Y.; Raveh, B.; London, N.; Schueler-Furman, O.; Jia, Z.; Cote, G.P. Autophosphorylation activates Dictyostelium myosin II heavy chain kinase A by providing a ligand for an allosteric binding site in the alpha-kinase domain (2011), J. Biol. Chem., 286, 2607-2616.
[Ye 2010] Ye, Q.; Crawley, S.W.; Yang, Y.; Cote, G.P.; Jia, Z. Crystal structure of the alpha-kinase domain of Dictyostelium myosin heavy chain kinase A (2010), Sci. Signal., 3, ra17.
[Yang 2015] Yang, Y.; Ye, Q.; Jia, Z.; Cote, G.P. Characterization of the catalytic and nucleotide binding properties of the alpha-kinase domain of Dictyostelium myosin-II heavy chain kinase A (2015), J. Biol. Chem., 290, 23935-23946.
[Ye 2016] Ye, Q.; Yang, Y.; van Staalduinen, L.; Crawley, S.W.; Liu, L.; Brennan, S.; Cote, G.P.; Jia, Z. Structure of the Dictyostelium myosin-II heavy chain kinase A (MHCK-A) alpha-kinase domain apoenzyme reveals a novel autoinhibited conformation (2016), Sci. Rep., 6, 26634.